MNXR202088: reaction in the MetaNetX namespace

Reaction: prostaglandin F2alpha (MNXM1364070) [side 1] + 2 (S)-lactate (MNXM1371363) [side 2] = prostaglandin F2alpha (MNXM1364070) [side 2] + 2 (S)-lactate (MNXM1371363) [side 1]
Mass and charge balanced. Transport between compartments.
Compounds:
- prostaglandin F2alpha (MNXM1364070; chebi:57404), C20H33O5, charge -1, SMILES CCCCC[C@H](O)/C=C/[C@@H]1[C@@H](C/C=C\CCCC(=O)[O-])[C@@H](O)C[C@H]1O
- (S)-lactate (MNXM1371363; chebi:16651), C3H5O3, charge -1, SMILES C[C@H](O)C(=O)[O-]

The same reaction in each source database:
- Rhea 74399: prostaglandin F2alpha(out) + 2 (S)-lactate(in) = prostaglandin F2alpha(in) + 2 (S)-lactate(out)
